Organism: Staphylococcus aureus (strain Mu50 / ATCC 700699)

Sub-pathway: protein N(6)-(lipoyl)lysine from lipoate
Step 1 of 2: Lipoate--protein ligase 2, gene SAV0327, UniProt A0A0H3JX98, EC 6.3.1.20
  L-lysyl-[lipoyl-carrier protein] + (R)-lipoate + ATP = N(6)-[(R)-lipoyl]-L-lysyl-[lipoyl-carrier protein] + AMP + diphosphate + H(+) [RHEA:49288] PMID:26166706
  Evidence for the pathway: curator inference (PMID:26166706)
Step 1 of 2: Lipoate--protein ligase 1, gene SAV1028, UniProt A0A0H3JR16, EC 6.3.1.20
  L-lysyl-[lipoyl-carrier protein] + (R)-lipoate + ATP = N(6)-[(R)-lipoyl]-L-lysyl-[lipoyl-carrier protein] + AMP + diphosphate + H(+) [RHEA:49288] PMID:26166706
  Evidence for the pathway: curator inference (PMID:26166706)
Step 2 of 2: Lipoate--protein ligase 2, gene SAV0327, UniProt A0A0H3JX98, EC 6.3.1.20
  L-lysyl-[lipoyl-carrier protein] + (R)-lipoate + ATP = N(6)-[(R)-lipoyl]-L-lysyl-[lipoyl-carrier protein] + AMP + diphosphate + H(+) [RHEA:49288] PMID:26166706
  Evidence for the pathway: curator inference (PMID:26166706)
Step 2 of 2: Lipoate--protein ligase 1, gene SAV1028, UniProt A0A0H3JR16, EC 6.3.1.20
  L-lysyl-[lipoyl-carrier protein] + (R)-lipoate + ATP = N(6)-[(R)-lipoyl]-L-lysyl-[lipoyl-carrier protein] + AMP + diphosphate + H(+) [RHEA:49288] PMID:26166706
  Function: Catalyzes the lipoylation of proteins, such as GcvH (SAV0833) and GcvH-L (SAV0324), likely via the ATP-dependent activation of lipoate to lipoyl-AMP and the transfer of the activated lipoyl onto the lipoyl domain of the target protein.
  Evidence for the pathway: curator inference (PMID:26166706)

Pathway: protein lipoylation via exogenous pathway (protein modification) in Staphylococcus aureus (strain Mu50 / ATCC 700699).
